carbon disulfide oxidation III (metazoa)

Organisms with evidence: Homo sapiens, Thiobacillus thioparus, Acidianus sp. A1-3
Source: MetaCyc
The source copy stores no step order; order and directions below are inferred from shared metabolites.

Reaction steps:
1. carbon disulfide + oxygen + a reduced [NADPH-hemoprotein reductase] => sulfinylidenemethanethione + H2O + an oxidized [NADPH-hemoprotein reductase] (EC 1.14.14.-; RXN-19031)
   enzyme: carbonyl sulfide monooxygenase [Homo sapiens], encoded by CYP2E1 (P05181); located in endoplasmic reticulum membrane
2. sulfinylidenemethanethione + H2O => monothiocarbonate + S0 + H+ (RXN-19032; spontaneous)
3. monothiocarbonate + H+ <=> carbonyl sulfide + H2O (RXN-14721; spontaneous)
4. carbonyl sulfide + H2O => CO2 + hydrogen sulfide (EC 3.13.1.7; RXN-1901)
   enzyme: carbonyl sulfide hydrolase [Thiobacillus thioparus], encoded by cos (H1AAP2); cofactors: Zn2+
   enzyme: carbonyl sulfide hydrolase [Homo sapiens], encoded by CA1 (P00915); located in extracellular space, cytoplasm
   enzyme: carbonyl sulfide hydrolase [Acidianus sp. A1-3], encoded by csh (G0WXL9); cofactors: Zn2+
5. monothiocarbonate + H+ => CO2 + hydrogen sulfide (RXN-14720)
   no enzyme is linked to this step in the database
   follows step 2

Genes (4): CYP2E1, cos, CA1, csh

Identifier: PWY-7926
Synonyms: carbon disulphide oxidation
Pathway class: Carbon Disulfide Degradation
Expected taxonomic range: Mammalia
